Pathway: lipopolysaccharide biosynthesis
Organism: Methylobacterium sp. (strain 4-46)

Class: Bacterial outer membrane biogenesis

Member: 3-deoxy-manno-octulosonate cytidylyltransferase, gene kdsB (M446_1619), UniProt B0UNK9, EC 2.7.7.38
  3-deoxy-alpha-D-manno-oct-2-ulosonate + CTP = CMP-3-deoxy-beta-D-manno-octulosonate + diphosphate [RHEA:23448]
  Location: Cytoplasm
  Function: Activates KDO (a required 8-carbon sugar) for incorporation into bacterial lipopolysaccharide in Gram-negative bacteria.
  Evidence for the pathway: by sequence model
